SCUBE2: pathway-derived functional interactions
Reactome functional interaction network. Organism: Homo sapiens.

- SCUBE2 is functionally linked, without direction, to [same complex, shared input] SHH.
- SCUBE2 is functionally linked, without direction, to [shared input] DISP2.